Organism: Escherichia coli K-12 MG1655
Location: Cell inner membrane; Multi-pass membrane protein
General function: Involved in spermidine transmembrane transporter activity
Specific function: Catalyzes the excretion of spermidine. Can also confer resistance to deoxycholate and SDS

Metabolites
Hydrogen ion; Spermidine

Gene Ontology
Component: cell part; integral to membrane; intrinsic to membrane; membrane part

References
PMID 9097039, PMID 9278503, PMID 15919996, PMID 11867724, PMID 16738553, PMID 18039771, PMID 11566977

Protein: Spermidine export protein mdtI (mdtI, b1599, UniProt P69210)